An enzyme

[Reaction]
- ATP + H2O + polyamine-[polyamine-binding protein][side 1] = ADP + phosphate + polyamine[side 2] + [polyamine-binding protein][side 1]

[Substrates]
- ATP; H2O; polyamine-[polyamine-binding protein][side 1]

[Products]
- ADP; phosphate; polyamine[side 2]; [polyamine-binding protein][side 1]

The enzyme described above: ABC-type polyamine transporter
EC 7.6.2.11
Class: Translocases > Catalysing the translocation of other compounds > Linked to the hydrolysis of a nucleoside triphosphate
Systematic name: ATP phosphohydrolase (ABC-type, polyamine-importing)
Also called: polyamine ABC transporter; polyamine-transporting ATPase

[Comment]
- An ATP-binding cassette (ABC) type transporter, characterized by the presence of two similar ATP-binding domains/proteins and two integral membrane domains/proteins. Does not undergo phosphorylation during the transport process. A bacterial enzyme that imports putrescine and spermidine. In Escherichia coli the enzyme imports spermidine preferentially.

[Orthologs]
- spermidine/putrescine transport system ATP-binding protein (potA, K11072): E. coli potA

[History]
- EC 7.6.2.11 created 2000 as EC 3.6.3.31, transferred 2018 to EC 7.6.2.11

[References]
- Kashiwagi K et al. Functions of potA and potD proteins in spermidine-preferential uptake system in Escherichia coli. J Biol Chem 268:19358-63 (1993) PMID:8366082
- Kuan G et al. Phylogenetic analyses of the ATP-binding constituents of bacterial extracytoplasmic receptor-dependent ABC-type nutrient uptake permeases. Res Microbiol 146:271-8 (1995) PMID:7569321
- Saier MH Jr. Molecular phylogeny as a basis for the classification of transport proteins from bacteria, archaea and eukarya. Adv Microb Physiol 40:81-136 (1998) PMID:9889977
